Reaction: 3 O2 + FADH2 + Hemoglobin <-> 3 H2O + FAD + Fe2+ + Carbon monoxide + Biliverdin + Globin (SABIO-RK)